Reaction: L-proline:NAD+ 5-oxidoreductase
KEGG reaction R01248

Equation:
L-Proline + NAD+ <=> (S)-1-Pyrroline-5-carboxylate + NADH + H+

Compounds:
  NAD+ (C00003, C21H28N7O14P2)
  NADH (C00004, C21H29N7O14P2)
  H+ (C00080, H)
  L-Proline (C00148, C5H9NO2)
  (S)-1-Pyrroline-5-carboxylate (C03912, C5H7NO2)

Substrate-product pairs:
  NAD+ / NADH (RC00001)
  L-Proline / (S)-1-Pyrroline-5-carboxylate (RC00083)

Pathways:
  Arginine and proline metabolism (map00330)
  Metabolic pathways (map01100)
  Biosynthesis of secondary metabolites (map01110)
  Biosynthesis of amino acids (map01230)

Modules:
  Proline metabolism (M00972)

Enzymes:
  pyrroline-5-carboxylate reductase (EC 1.5.1.2)

Orthologs:
  pyrroline-5-carboxylate reductase (proC, K00286): human PYCR2, PYCR1, PYCR3; budding yeast PRO3; Arabidopsis P5CR; E. coli proC

Comment:
  NADPH (see R01251)

Cross-references:
  RHEA: 14108
